Pathway figure: CX3CL1-induced breast carcinogenesis in ErbB2 transgenic mice
Paper: CX3CL1 Promotes Breast Cancer via Transactivation of the EGF Pathway. Manuel Tardáguila, et al. Cancer Res. ;73(14):4461-4473. PMC4533861, Figure 7
Possible Homo sapiens genes, matched automatically to the figure's text: CX3CL1, HBEGF, AR, CX3CR1, C2

Caption: Model of CX3CL1-induced breast carcinogenesis in ErbB2 transgenic mice. We propose that CX3CL1 is not involved in tumor initiation, which is probably mediated by ErbB2 mutagenesis. In this model, CX3CL1 would promote the progression of small or preneoplastic lesions in the mammary gland by enhancing ERK pathway activation through transactivation of the ErbB receptor family. Direct activation of this mitogenic pathway by PyMT would overcome the effect of CX3CL1 on breast tumorigenesis in Tg-PyMT mice. HB-EGF, heparin-binding EGF; AR, amphiregulin, ADAM, a disintegrin and metalloprotease.
